PACSIN1 (Homo sapiens): relations recorded in PhosphoSitePlus

PACSIN1 has its phosphorylation controlled by PAK6 [PMID 23918399, 24204982].